MNXR186015: reaction in the MetaNetX namespace

Reaction: 2',2'-dihydroxy-2-oxospirilloxanthin + 2 Oxidized-ferredoxins + H2O = 2'-hydroxy-2-oxospirilloxanthin + 2 H(+) + 2 Reduced-ferredoxins + O2
Mass and charge balanced.
Compounds:
- 2',2'-dihydroxy-2-oxospirilloxanthin (MNXM147736; chebi:91230), C42H58O5, charge 0, SMILES COC(C)(C)C(=O)/C=C/C(C)=C/C=C/C(C)=C/C=C/C(C)=C/C=C/C=C(C)/C=C/C=C(C)/C=C/C=C(C)/C=C/C(O)(O)C(C)(C)OC
- Oxidized-ferredoxins (MNXM588581; seedM:cpd27757), Fe2S2*8, charge 6, SMILES [*][*][Fe+3]1([*][*])S[Fe+3]([*][*])([*][*])S1
- H2O (WATER; mnx:WATER), H2O, charge 0, SMILES [H]O[H]
- 2'-hydroxy-2-oxospirilloxanthin (MNXM147737; chebi:91229), C42H58O4, charge 0, SMILES COC(C)(C)C(=O)/C=C/C(C)=C/C=C/C(C)=C/C=C/C(C)=C/C=C/C=C(C)/C=C/C=C(C)/C=C/C=C(C)/C=C/C(O)C(C)(C)OC
- H(+) (MNXM1; mnx:PROTON), H, charge 1, SMILES [H+]
- Reduced-ferredoxins (MNXM681091; seedM:cpd28082), Fe2S2*8, charge 5, SMILES [*][*][Fe+2]1([*][*])S[Fe+3]([*][*])([*][*])S1
- O2 (MNXM735438; chebi:15379), O2, charge 0, SMILES O=O

The same reaction in each source database:
- ModelSEED rxn44942: O2 + 2 H+ + 2 Reduced-ferredoxins + 2'-hydroxy-2-ketospirilloxanthin = H2O + 2 Oxidized-ferredoxins + 2',2'-dihydroxy-2-ketospirilloxanthin
